iECO111_1330: Transport, Outer Membrane Porin (part 1 of 2)
Organism: Escherichia coli O111:H- str. 11128
271 reactions and 7 genes.

- (R)-Propane-1,2-diol [extracellular space] ⇌ (R)-Propane-1,2-diol [periplasm]. (R)-Propane-1,2-diol transport via diffusion (extracellular to periplasm), encoded by phoE [ECO111_0303] or ompF [ECO111_0997] or ompN [ECO111_1769] or ompC [ECO111_2952]. MetaNetX MNXR94683.
- (S)-Propane-1,2-diol [extracellular space] ⇌ (S)-Propane-1,2-diol [periplasm]. (S)-Propane-1,2-diol transport via diffusion (extracellular to periplasm), encoded by phoE [ECO111_0303] or ompF [ECO111_0997] or ompN [ECO111_1769] or ompC [ECO111_2952]. MetaNetX MNXR94684.
- 2',3'-Cyclic AMP [extracellular space] ⇌ 2',3'-Cyclic AMP [periplasm]. 23cAMP transport via diffusion (extracellular to periplasm), encoded by phoE [ECO111_0303] or ompF [ECO111_0997] or ompN [ECO111_1769] or ompC [ECO111_2952]. MetaNetX MNXR94718.
- 2',3'-Cyclic CMP [extracellular space] ⇌ 2',3'-Cyclic CMP [periplasm]. 23cCMP transport via diffusion (extracellular to periplasm), encoded by phoE [ECO111_0303] or ompF [ECO111_0997] or ompN [ECO111_1769] or ompC [ECO111_2952]. MetaNetX MNXR94720.
- 2',3'-Cyclic GMP [extracellular space] ⇌ 2',3'-Cyclic GMP [periplasm]. 23cGMP transport via diffusion (extracellular to periplasm), encoded by phoE [ECO111_0303] or ompF [ECO111_0997] or ompN [ECO111_1769] or ompC [ECO111_2952]. MetaNetX MNXR94721.
- 2',3'-Cyclic UMP [extracellular space] ⇌ 2',3'-Cyclic UMP [periplasm]. 23cUMP transport via diffusion (extracellular to periplasm), encoded by phoE [ECO111_0303] or ompF [ECO111_0997] or ompN [ECO111_1769] or ompC [ECO111_2952]. MetaNetX MNXR94726.
- 2,3-diaminopropionate [extracellular space] ⇌ 2,3-diaminopropionate [periplasm]. 2,3-diaminopropionate transport via diffusion, encoded by phoE [ECO111_0303] or ompF [ECO111_0997] or ompN [ECO111_1769] or ompC [ECO111_2952]. MetaNetX MNXR94728.
- Meso-2,6-Diaminoheptanedioate [extracellular space] ⇌ Meso-2,6-Diaminoheptanedioate [periplasm]. Meso-2,6-Diaminoheptanedioate transport via diffusion (extracellular to periplasm), encoded by phoE [ECO111_0303] or ompF [ECO111_0997] or ompN [ECO111_1769] or ompC [ECO111_2952]. MetaNetX MNXR94741.
- 3,4-Dihydroxyphenylacetaldehyde [extracellular space] ⇌ 3,4-Dihydroxyphenylacetaldehyde [periplasm]. Dihydroxyphenylacetaldehyde transport via diffusion (extracellular to periplasm), encoded by phoE [ECO111_0303] or ompF [ECO111_0997] or ompN [ECO111_1769] or ompC [ECO111_2952]. MetaNetX MNXR94848.
- 3 AMP [extracellular space] ⇌ 3 AMP [periplasm]. 3AMP transport via diffusion (extracellular to periplasm), encoded by phoE [ECO111_0303] or ompF [ECO111_0997] or ompN [ECO111_1769] or ompC [ECO111_2952]. MetaNetX MNXR94857.
- 3 CMP [extracellular space] ⇌ 3 CMP [periplasm]. 3CMP transport via diffusion (extracellular to periplasm), encoded by phoE [ECO111_0303] or ompF [ECO111_0997] or ompN [ECO111_1769] or ompC [ECO111_2952]. MetaNetX MNXR94861.
- L-alanine-D-glutamate-meso-2,6-diaminoheptanedioate [extracellular space] ⇌ L-alanine-D-glutamate-meso-2,6-diaminoheptanedioate [periplasm]. LalaDgluMdap (tripeptide) transport via diffusion (extracellular to periplasm), encoded by phoE [ECO111_0303] or ompF [ECO111_0997] or ompN [ECO111_1769] or ompC [ECO111_2952]. MetaNetX MNXR94971.
- Guanosine 3 phosphate [extracellular space] ⇌ Guanosine 3 phosphate [periplasm]. 3GMP transport via diffusion (extracellular to periplasm), encoded by ompF [ECO111_0997] or ompN [ECO111_1769] or ompC [ECO111_2952] or phoE [ECO111_0303]. MetaNetX MNXR94868.
- 3 UMP [extracellular space] ⇌ 3 UMP [periplasm]. 3UMP transport via diffusion (extracellular to periplasm), encoded by phoE [ECO111_0303] or ompF [ECO111_0997] or ompN [ECO111_1769] or ompC [ECO111_2952]. MetaNetX MNXR94983.
- 4-Hydroxyphenylacetaldehyde [extracellular space] ⇌ 4-Hydroxyphenylacetaldehyde [periplasm]. 4-hydroxyphenylacetaldehyde transport via diffusion (extracellular to periplasm), encoded by phoE [ECO111_0303] or ompF [ECO111_0997] or ompN [ECO111_1769] or ompC [ECO111_2952]. MetaNetX MNXR95017.
- L-alanine-D-glutamate-meso-2,6-diaminoheptanedioate-D-alanine [extracellular space] ⇌ L-alanine-D-glutamate-meso-2,6-diaminoheptanedioate-D-alanine [periplasm]. LalaDgluMdapDala (pentapeptide) transport via diffusion (extracellular to periplasm), encoded by phoE [ECO111_0303] or ompF [ECO111_0997] or ompN [ECO111_1769] or ompC [ECO111_2952]. MetaNetX MNXR95051.
- 5-Dehydro-D-gluconate [extracellular space] ⇌ 5-Dehydro-D-gluconate [periplasm]. 5-Dehydro-D-gluconate transport via diffusion (extracellular to periplasm), encoded by phoE [ECO111_0303] or ompF [ECO111_0997] or ompC [ECO111_2952] or ompN [ECO111_1769]. MetaNetX MNXR95067.
- 5-Methylthio-D-ribose [extracellular space] ⇌ 5-Methylthio-D-ribose [periplasm]. 5-Methylthio-D-ribose transport via proton diffusion (extracellular to periplasm), encoded by ompN [ECO111_1769] or ompF [ECO111_0997] or ompC [ECO111_2952] or phoE [ECO111_0303]. Rhea 34955, 34958; MetaNetX MNXR95091.
- 3-Hydroxypropanoate [extracellular space] ⇌ 3-Hydroxypropanoate [periplasm]. 3-hydroxypropionate transport via diffusion (extracellular to periplasm), encoded by ompN [ECO111_1769] or ompF [ECO111_0997] or ompC [ECO111_2952] or phoE [ECO111_0303]. Rhea 34951, 34953; MetaNetX MNXR94904.
- 4-Aminobutanoate [extracellular space] ⇌ 4-Aminobutanoate [periplasm]. 4-aminobutyrate transport via diffusion (extracellular to periplasm), encoded by phoE [ECO111_0303] or ompF [ECO111_0997] or ompN [ECO111_1769] or ompC [ECO111_2952]. Rhea 35035, 35036; MetaNetX MNXR94993.
- Acetoacetate [extracellular space] ⇌ Acetoacetate [periplasm]. Acetoacetate transport via diffusion (extracellular to periplasm), encoded by phoE [ECO111_0303] or ompF [ECO111_0997] or ompN [ECO111_1769] or ompC [ECO111_2952]. Rhea 29753, 29752; MetaNetX MNXR95208.
- Acetaldehyde [extracellular space] ⇌ Acetaldehyde [periplasm]. Acetaldehyde transport via diffusion (extracellular to periplasm), encoded by phoE [ECO111_0303] or ompF [ECO111_0997] or ompN [ECO111_1769] or ompC [ECO111_2952]. MetaNetX MNXR95212.
- N-Acetyl-D-galactosamine 1-phosphate [extracellular space] ⇌ N-Acetyl-D-galactosamine 1-phosphate [periplasm]. N-acetyl-D-galactosamine 1-phosphate transport via diffusion (extracellular to periplasm), encoded by phoE [ECO111_0303] or ompF [ECO111_0997] or ompN [ECO111_1769] or ompC [ECO111_2952]. MetaNetX MNXR95234.
- N-Acetyl-D-galactosamine [extracellular space] ⇌ N-Acetyl-D-galactosamine [periplasm]. N-acetyl-D-galactosamine transport via diffusion (extracellular to periplasm), encoded by phoE [ECO111_0303] or ompF [ECO111_0997] or ompN [ECO111_1769] or ompC [ECO111_2952]. MetaNetX MNXR95244.
- N-Acetyl-D-glucosamine 1-phosphate [extracellular space] ⇌ N-Acetyl-D-glucosamine 1-phosphate [periplasm]. N-acetyl-D-glucosamine 1-phosphate transport via diffusion (extracellular to periplasm), encoded by phoE [ECO111_0303] or ompF [ECO111_0997] or ompN [ECO111_1769] or ompC [ECO111_2952]. MetaNetX MNXR95246.
- Acetate [extracellular space] ⇌ Acetate [periplasm]. Acetate transport via diffusion (extracellular to periplasm), encoded by phoE [ECO111_0303] or ompF [ECO111_0997] or ompN [ECO111_1769] or ompC [ECO111_2952]. Rhea 27817, 27814; MetaNetX MNXR95431.
- Adenine [extracellular space] ⇌ Adenine [periplasm]. Adenine transport via diffusion (extracellular to periplasm), encoded by phoE [ECO111_0303] or ompF [ECO111_0997] or ompN [ECO111_1769] or ompC [ECO111_2952]. MetaNetX MNXR95445.
- N-Acetyl-D-glucosamine [extracellular space] ⇌ N-Acetyl-D-glucosamine [periplasm]. N-Acetyl-D-glucosamine transport via diffusion (extracellular to periplasm), encoded by phoE [ECO111_0303] or ompF [ECO111_0997] or ompN [ECO111_1769] or ompC [ECO111_2952]. MetaNetX MNXR95252.
- N-Acetyl-D-mannosamine [extracellular space] ⇌ N-Acetyl-D-mannosamine [periplasm]. N-acetyl-D-mannosamine transport via diffusion (extracellular to periplasm), encoded by phoE [ECO111_0303] or ompF [ECO111_0997] or ompN [ECO111_1769] or ompC [ECO111_2952]. MetaNetX MNXR95277.
- N-Acetylmuramate [extracellular space] → N-Acetylmuramate [periplasm]. N-acetylmuramate transport via diffusion (extracellular to periplasm), encoded by phoE [ECO111_0303] or ompF [ECO111_0997] or ompN [ECO111_1769] or ompC [ECO111_2952]. MetaNetX MNXR95279.
- Agmatine [extracellular space] ⇌ Agmatine [periplasm]. Agmatine transport via diffusion (extracellular to periplasm), encoded by phoE [ECO111_0303] or ompF [ECO111_0997] or ompN [ECO111_1769] or ompC [ECO111_2952]. MetaNetX MNXR95556.
- O-Acetyl-L-serine [extracellular space] ⇌ O-Acetyl-L-serine [periplasm]. O-Acetyl-L-serine transport via diffusion (extracellular to periplasm), encoded by ompN [ECO111_1769] or ompC [ECO111_2952] or phoE [ECO111_0303] or ompF [ECO111_0997]. Rhea 29659, 29660; MetaNetX MNXR95416.
- 2-Oxoglutarate [extracellular space] ⇌ 2-Oxoglutarate [periplasm]. Alpha-ketoglutarate transport via diffusion (extracellular to periplasm), encoded by phoE [ECO111_0303] or ompF [ECO111_0997] or ompN [ECO111_1769] or ompC [ECO111_2952]. MetaNetX MNXR95663.
- D-Alanyl-D-alanine [extracellular space] ⇌ D-Alanyl-D-alanine [periplasm]. D-alanyl-D-alanine (DalaDala) transport via diffusion (extracellular to periplasm), encoded by phoE [ECO111_0303] or ompF [ECO111_0997] or ompN [ECO111_1769] or ompC [ECO111_2952]. MetaNetX MNXR95679.
- L-Alanine [extracellular space] ⇌ L-Alanine [periplasm]. L-alanine transport via diffusion (extracellular to periplasm), encoded by phoE [ECO111_0303] or ompF [ECO111_0997] or ompN [ECO111_1769] or ompC [ECO111_2952]. MetaNetX MNXR95706.
- Allantoin [extracellular space] ⇌ Allantoin [periplasm]. Allantoin transport via diffusion (extracellular to periplasm), encoded by phoE [ECO111_0303] or ompF [ECO111_0997] or ompN [ECO111_1769] or ompC [ECO111_2952]. MetaNetX MNXR95771.
- D-Allose [extracellular space] ⇌ D-Allose [periplasm]. Allose transport via diffusion (extracellular to periplasm), encoded by phoE [ECO111_0303] or ompF [ECO111_0997] or ompN [ECO111_1769] or ompC [ECO111_2952]. MetaNetX MNXR95776.
- L-Asparagine [extracellular space] ⇌ L-Asparagine [periplasm]. L-asparagine transport via diffusion (extracellular to periplasm), encoded by phoE [ECO111_0303] or ompF [ECO111_0997] or ompN [ECO111_1769] or ompC [ECO111_2952]. MetaNetX MNXR96069.
- Arbutin [extracellular space] → Arbutin [periplasm]. Arbutin transport via diffusion (extracellular to periplasm), encoded by ompC [ECO111_2952] or ompN [ECO111_1769] or phoE [ECO111_0303] or ompF [ECO111_0997]. Rhea 35024, 35025; MetaNetX MNXR95933.
- L-Arabinose [extracellular space] ⇌ L-Arabinose [periplasm]. L-arabinose transport via diffusion (extracellular to periplasm), encoded by phoE [ECO111_0303] or ompF [ECO111_0997] or ompN [ECO111_1769] or ompC [ECO111_2952]. MetaNetX MNXR95913.
- AMP [extracellular space] ⇌ AMP [periplasm]. AMP transport via diffusion (extracellular to periplasm), encoded by ompC [ECO111_2952] or ompF [ECO111_0997] or ompN [ECO111_1769] or phoE [ECO111_0303]. MetaNetX MNXR95830.
- N-Acetyl-D-glucosamine(anhydrous)N-Acetylmuramic acid [extracellular space] ⇌ N-Acetyl-D-glucosamine(anhydrous)N-Acetylmuramic acid [periplasm]. GlcNAc-anhMurNAc transport via diffusion (extracellular to periplasm), encoded by phoE [ECO111_0303] or ompF [ECO111_0997] or ompN [ECO111_1769] or ompC [ECO111_2952]. MetaNetX MNXR95839.
- Arsenite [extracellular space] ⇌ Arsenite [periplasm]. Arsenite transport via diffusion (extracellular to periplasm), encoded by phoE [ECO111_0303] or ompF [ECO111_0997] or ompN [ECO111_1769] or ompC [ECO111_2952]. MetaNetX MNXR96073.
- L-Arginine [extracellular space] ⇌ L-Arginine [periplasm]. L-arginine transport via diffusion (extracellular to periplasm), encoded by phoE [ECO111_0303] or ompF [ECO111_0997] or ompN [ECO111_1769] or ompC [ECO111_2952]. Rhea 32145, 32143; MetaNetX MNXR95951.
- L-Ascorbate [extracellular space] ⇌ L-Ascorbate [periplasm]. L-ascorbate transport via diffusion (extracellular to periplasm), encoded by phoE [ECO111_0303] or ompF [ECO111_0997] or ompN [ECO111_1769] or ompC [ECO111_2952]. MetaNetX MNXR138070.
- Cadmium [extracellular space] ⇌ Cadmium [periplasm]. Cadmium (Cd+2) transport via diffusion (extracellular to periplasm), encoded by phoE [ECO111_0303] or ompF [ECO111_0997] or ompN [ECO111_1769] or ompC [ECO111_2952]. Rhea 28709, 28708; MetaNetX MNXR96499.
- Chloride [extracellular space] ⇌ Chloride [periplasm]. Chloride (Cl-1) transport via diffusion (extracellular to periplasm), encoded by phoE [ECO111_0303] or ompF [ECO111_0997] or ompN [ECO111_1769] or ompC [ECO111_2952]. Rhea 29823, 29824; MetaNetX MNXR96797.
- CMP [extracellular space] ⇌ CMP [periplasm]. CMP transport via diffusion (extracellular to periplasm), encoded by phoE [ECO111_0303] or ompF [ECO111_0997] or ompN [ECO111_1769] or ompC [ECO111_2952]. MetaNetX MNXR96806.
- Chloramphenicol [extracellular space] ⇌ Chloramphenicol [periplasm]. Chloramphenicol transport via diffusion (extracellular to periplasm), encoded by ompN [ECO111_1769] or ompC [ECO111_2952] or ompF [ECO111_0997] or phoE [ECO111_0303]. Rhea 35288, 35290; MetaNetX MNXR96808.
- CO2 [extracellular space] ⇌ CO2 [periplasm]. CO2 transport via diffusion (extracellular to periplasm), encoded by phoE [ECO111_0303] or ompF [ECO111_0997] or ompN [ECO111_1769] or ompC [ECO111_2952]. MetaNetX MNXR96810.
- Co2+ [extracellular space] ⇌ Co2+ [periplasm]. Cobalt (Co+2) transport via diffusion (extracellular to periplasm), encoded by phoE [ECO111_0303] or ompF [ECO111_0997] or ompN [ECO111_1769] or ompC [ECO111_2952]. Rhea 28579, 28580; MetaNetX MNXR96821.
- Cys Gly [extracellular space] ⇌ Cys Gly [periplasm]. L-Cysteinylglycine transport via diffusion (extracellular to periplasm), encoded by phoE [ECO111_0303] or ompF [ECO111_0997] or ompN [ECO111_1769] or ompC [ECO111_2952]. MetaNetX MNXR96658.
- Choline [extracellular space] ⇌ Choline [periplasm]. Choline transport via diffusion (extracellular to periplasm), encoded by phoE [ECO111_0303] or ompF [ECO111_0997] or ompN [ECO111_1769] or ompC [ECO111_2952]. Rhea 32753, 32754; MetaNetX MNXR96693.
- N,N'-diacetylchitobiose [extracellular space] ⇌ N,N'-diacetylchitobiose [periplasm]. Chitobiose transport via diffusion (extracellular to periplasm), encoded by ompC [ECO111_2952] or ompF [ECO111_0997] or ompN [ECO111_1769] or phoE [ECO111_0303]. MetaNetX MNXR138171.
- Citrate [extracellular space] ⇌ Citrate [periplasm]. Citrate transport via diffusion (extracellular to periplasm), encoded by phoE [ECO111_0303] or ompF [ECO111_0997] or ompN [ECO111_1769] or ompC [ECO111_2952]. Rhea 33184, 33186; MetaNetX MNXR96756.
- D-Carnitine [extracellular space] ⇌ D-Carnitine [periplasm]. D-carnitine transport via diffusion (extracellular to periplasm), encoded by ompN [ECO111_1769] or ompC [ECO111_2952] or ompF [ECO111_0997] or phoE [ECO111_0303]. Rhea 35067, 35068; MetaNetX MNXR96904.
- L-Carnitine [extracellular space] ⇌ L-Carnitine [periplasm]. L-carnitine transport via diffusion (extracellular to periplasm), encoded by phoE [ECO111_0303] or ompF [ECO111_0997] or ompN [ECO111_1769] or ompC [ECO111_2952]. Rhea 34962, 34960; MetaNetX MNXR96906.
- Cytosine [extracellular space] ⇌ Cytosine [periplasm]. Cytosine transport via diffusion (extracellular to periplasm), encoded by phoE [ECO111_0303] or ompF [ECO111_0997] or ompN [ECO111_1769] or ompC [ECO111_2952]. MetaNetX MNXR96928.
- Copper [extracellular space] ⇌ Copper [periplasm]. Copper (Cu+2) transport via diffusion (extracellular to periplasm), encoded by ompC [ECO111_2952] or phoE [ECO111_0303] or ompF [ECO111_0997] or ompN [ECO111_1769]. Rhea 28705, 28706; MetaNetX MNXR96951.
- Cu+ [extracellular space] ⇌ Cu+ [periplasm]. Copper (Cu+1) transport via diffusion (extracellular to periplasm), encoded by phoE [ECO111_0303] or ompF [ECO111_0997] or ompN [ECO111_1769] or ompC [ECO111_2952]. MetaNetX MNXR96954.
- D-Alanine [extracellular space] ⇌ D-Alanine [periplasm]. D-Alanine transport via diffusion (extracellular to periplasm), encoded by phoE [ECO111_0303] or ompF [ECO111_0997] or ompN [ECO111_1769] or ompC [ECO111_2952]. MetaNetX MNXR95702.
- DAMP [extracellular space] ⇌ DAMP [periplasm]. DAMP transport via diffusion (extracellular to periplasm), encoded by phoE [ECO111_0303] or ompF [ECO111_0997] or ompN [ECO111_1769] or ompC [ECO111_2952]. MetaNetX MNXR97136.
- Hydrogen cyanide [extracellular space] ⇌ Hydrogen cyanide [periplasm]. Cyanide transport via diffusion (extracellular to periplasm), encoded by phoE [ECO111_0303] or ompF [ECO111_0997] or ompN [ECO111_1769] or ompC [ECO111_2952]. MetaNetX MNXR96957.
- Cyanate [extracellular space] ⇌ Cyanate [periplasm]. Cyanate transport via diffusion (extracellular to periplasm), encoded by phoE [ECO111_0303] or ompF [ECO111_0997] or ompN [ECO111_1769] or ompC [ECO111_2952]. MetaNetX MNXR96963.
- 1,5-Diaminopentane [extracellular space] ⇌ 1,5-Diaminopentane [periplasm]. 1,5-Diaminopentane transport via diffusion (extracellular to periplasm), encoded by phoE [ECO111_0303] or ompF [ECO111_0997] or ompN [ECO111_1769] or ompC [ECO111_2952]. MetaNetX MNXR97147.
- D-Cysteine [extracellular space] ⇌ D-Cysteine [periplasm]. D-cysteine transport via diffusion (extracellular to periplasm), encoded by phoE [ECO111_0303] or ompF [ECO111_0997] or ompN [ECO111_1769] or ompC [ECO111_2952]. MetaNetX MNXR96997.
- Decanoate (n-C10:0) [extracellular space] ⇌ Decanoate (n-C10:0) [periplasm]. Decanoate transport via diffusion (extracellular to periplasm), encoded by phoE [ECO111_0303] or ompF [ECO111_0997] or ompN [ECO111_1769] or ompC [ECO111_2952]. MetaNetX MNXR97181.
- DCMP [extracellular space] ⇌ DCMP [periplasm]. DCMP transport via diffusion (extracellular to periplasm), encoded by phoE [ECO111_0303] or ompF [ECO111_0997] or ompN [ECO111_1769] or ompC [ECO111_2952]. MetaNetX MNXR97186.
- L-Cysteine [extracellular space] ⇌ L-Cysteine [periplasm]. L-cysteine transport via diffusion (extracellular to periplasm), encoded by phoE [ECO111_0303] or ompF [ECO111_0997] or ompN [ECO111_1769] or ompC [ECO111_2952]. Rhea 29655, 29656; MetaNetX MNXR97029.
- L-Aspartate [extracellular space] ⇌ L-Aspartate [periplasm]. L-aspartate transport via diffusion (extracellular to periplasm), encoded by phoE [ECO111_0303] or ompF [ECO111_0997] or ompN [ECO111_1769] or ompC [ECO111_2952]. MetaNetX MNXR96107.
- Cytidine [extracellular space] ⇌ Cytidine [periplasm]. Cytidine transport via diffusion (extracellular to periplasm), encoded by phoE [ECO111_0303] or ompF [ECO111_0997] or ompN [ECO111_1769] or ompC [ECO111_2952]. MetaNetX MNXR97043.
- D-Lactate [extracellular space] ⇌ D-Lactate [periplasm]. D-lactate transport via diffusion (extracellular to periplasm), encoded by phoE [ECO111_0303] or ompF [ECO111_0997] or ompN [ECO111_1769] or ompC [ECO111_2952]. MetaNetX MNXR97840.
- 2-Dehydro-3-deoxy-D-gluconate [extracellular space] ⇌ 2-Dehydro-3-deoxy-D-gluconate [periplasm]. 2-dehydro-3-deoxy-D-gluconate transport via diffusion (extracellular to periplasm), encoded by ompF [ECO111_0997] or ompN [ECO111_1769] or ompC [ECO111_2952] or phoE [ECO111_0303]. MetaNetX MNXR138208.
- DGMP [extracellular space] ⇌ DGMP [periplasm]. DGMP transport via diffusion (extracellular to periplasm), encoded by phoE [ECO111_0303] or ompF [ECO111_0997] or ompN [ECO111_1769] or ompC [ECO111_2952]. MetaNetX MNXR97322.
- Deoxyguanosine [extracellular space] ⇌ Deoxyguanosine [periplasm]. Deoxyguanosine transport via diffusion (extracellular to periplasm), encoded by phoE [ECO111_0303] or ompF [ECO111_0997] or ompN [ECO111_1769] or ompC [ECO111_2952]. MetaNetX MNXR97324.
- Dihydroxyacetone [extracellular space] ⇌ Dihydroxyacetone [periplasm]. Dihydroxyacetone transport via diffusion (extracellular to periplasm), encoded by phoE [ECO111_0303] or ompF [ECO111_0997] or ompN [ECO111_1769] or ompC [ECO111_2952]. MetaNetX MNXR97367.
- DIMP C10H12N4O7P [extracellular space] ⇌ DIMP C10H12N4O7P [periplasm]. DIMP transport via diffusion (extracellular to periplasm), encoded by phoE [ECO111_0303] or ompF [ECO111_0997] or ompN [ECO111_1769] or ompC [ECO111_2952]. MetaNetX MNXR97463.
- Deoxyinosine [extracellular space] ⇌ Deoxyinosine [periplasm]. Deoxyinosine transport via diffusion (extracellular to periplasm), encoded by phoE [ECO111_0303] or ompF [ECO111_0997] or ompN [ECO111_1769] or ompC [ECO111_2952]. MetaNetX MNXR97466.
- Dimethyl sulfoxide [extracellular space] ⇌ Dimethyl sulfoxide [periplasm]. Dimethyl sulfoxide transport via diffusion (extracellular to periplasm), encoded by phoE [ECO111_0303] or ompF [ECO111_0997] or ompN [ECO111_1769] or ompC [ECO111_2952]. Rhea 29700, 29701; MetaNetX MNXR97533.
- Dimethyl sulfide [extracellular space] ⇌ Dimethyl sulfide [periplasm]. Dimethyl sulfide transport via diffusion (extracellular to periplasm), encoded by phoE [ECO111_0303] or ompF [ECO111_0997] or ompN [ECO111_1769] or ompC [ECO111_2952]. MetaNetX MNXR97534.
- Dopamine [extracellular space] ⇌ Dopamine [periplasm]. Dopamine transport via diffusion (extracellular to periplasm), encoded by phoE [ECO111_0303] or ompF [ECO111_0997] or ompN [ECO111_1769] or ompC [ECO111_2952]. MetaNetX MNXR97758.
- Doxorubicin [extracellular space] ⇌ Doxorubicin [periplasm]. Doxorubicin transport via diffusion (extracellular to periplasm), encoded by ompN [ECO111_1769] or ompC [ECO111_2952] or ompF [ECO111_0997] or phoE [ECO111_0303]. Rhea 35079, 35081; MetaNetX MNXR97760.
- Beta-Alanine [extracellular space] ⇌ Beta-Alanine [periplasm]. Beta-alanine transport via diffusion (extracellular to periplasm), encoded by phoE [ECO111_0303] or ompF [ECO111_0997] or ompN [ECO111_1769] or ompC [ECO111_2952]. MetaNetX MNXR95682.
- D-Serine [extracellular space] ⇌ D-Serine [periplasm]. D-serine transport via diffusion (extracellular to periplasm), encoded by phoE [ECO111_0303] or ompF [ECO111_0997] or ompN [ECO111_1769] or ompC [ECO111_2952]. Rhea 29457, 29456; MetaNetX MNXR97799.
- DTMP [extracellular space] ⇌ DTMP [periplasm]. DTMP transport via diffusion (extracellular to periplasm), encoded by phoE [ECO111_0303] or ompF [ECO111_0997] or ompN [ECO111_1769] or ompC [ECO111_2952]. MetaNetX MNXR97806.
- DUMP [extracellular space] ⇌ DUMP [periplasm]. DUMP transport via diffusion (extracellular to periplasm), encoded by phoE [ECO111_0303] or ompF [ECO111_0997] or ompN [ECO111_1769] or ompC [ECO111_2952]. MetaNetX MNXR97813.
- Ethanolamine [extracellular space] ⇌ Ethanolamine [periplasm]. Ethanolamine transport via diffusion (extracellular), encoded by phoE [ECO111_0303] or ompF [ECO111_0997] or ompN [ECO111_1769] or ompC [ECO111_2952]. Rhea 32750, 32749; MetaNetX MNXR97974.
- Ethanesulfonate [extracellular space] ⇌ Ethanesulfonate [periplasm]. Ethanesulfonate transport via diffusion (extracellular to periplasm), encoded by phoE [ECO111_0303] or ompF [ECO111_0997] or ompN [ECO111_1769] or ompC [ECO111_2952]. MetaNetX MNXR97978.
- Ethanol [extracellular space] ⇌ Ethanol [periplasm]. Ethanol transport via diffusion (extracellular to periplasm), encoded by phoE [ECO111_0303] or ompF [ECO111_0997] or ompN [ECO111_1769] or ompC [ECO111_2952]. Rhea 35269, 35267; MetaNetX MNXR97980.
- D-Fructose 6-phosphate [extracellular space] ⇌ D-Fructose 6-phosphate [periplasm]. Fructose 6-phosphate transport via diffusion (extracellular to periplasm), encoded by phoE [ECO111_0303] or ompF [ECO111_0997] or ompN [ECO111_1769] or ompC [ECO111_2952]. MetaNetX MNXR99076.
- Biotin [extracellular space] ⇌ Biotin [periplasm]. Biotin transport via diffusion (extracellular to periplasm), encoded by ompC [ECO111_2952] or ompN [ECO111_1769] or phoE [ECO111_0303] or ompF [ECO111_0997]. Rhea 28459, 28461; MetaNetX MNXR96333.
- Butanesulfonate [extracellular space] ⇌ Butanesulfonate [periplasm]. Butanesulfonate transport via diffusion (extracellular to periplasm), encoded by phoE [ECO111_0303] or ompF [ECO111_0997] or ompN [ECO111_1769] or ompC [ECO111_2952]. MetaNetX MNXR96351.
- Fe2+ [extracellular space] ⇌ Fe2+ [periplasm]. Iron (II) transport via diffusion (extracellular to periplasm), encoded by phoE [ECO111_0303] or ompF [ECO111_0997] or ompN [ECO111_1769] or ompC [ECO111_2952]. Rhea 28488, 28487; MetaNetX MNXR99505.
- Butyrate (n-C4:0) [extracellular space] ⇌ Butyrate (n-C4:0) [periplasm]. Butyrate transport via diffusion (extracellular to periplasm), encoded by phoE [ECO111_0303] or ompF [ECO111_0997] or ompN [ECO111_1769] or ompC [ECO111_2952]. MetaNetX MNXR96352.
- Formaldehyde [extracellular space] ⇌ Formaldehyde [periplasm]. Formaldehyde transport via diffusion (extracellular to periplasm), encoded by phoE [ECO111_0303] or ompF [ECO111_0997] or ompN [ECO111_1769] or ompC [ECO111_2952]. MetaNetX MNXR99238.
- Iron (Fe3+) [extracellular space] ⇌ Iron (Fe3+) [periplasm]. Iron (III) transport via diffusion (extracellular to periplasm), encoded by phoE [ECO111_0303] or ompF [ECO111_0997] or ompN [ECO111_1769] or ompC [ECO111_2952]. Rhea 34973, 34972; MetaNetX MNXR99522.
- Calcium [extracellular space] ⇌ Calcium [periplasm]. Calcium (Ca+2) transport via diffusion (extracellular to periplasm) (EC 3.6.3.8), encoded by phoE [ECO111_0303] or ompF [ECO111_0997] or ompN [ECO111_1769] or ompC [ECO111_2952]. Rhea 29671, 29674; MetaNetX MNXR96436.
- Formate [extracellular space] ⇌ Formate [periplasm]. Formate transport via diffusion (extracellular to periplasm), encoded by phoE [ECO111_0303] or ompF [ECO111_0997] or ompN [ECO111_1769] or ompC [ECO111_2952]. Rhea 29681, 29680; MetaNetX MNXR99620.
- Fructoselysine [extracellular space] ⇌ Fructoselysine [periplasm]. Fructoselysine transporter via diffusion (extracellular), encoded by phoE [ECO111_0303] or ompF [ECO111_0997] or ompN [ECO111_1769] or ompC [ECO111_2952]. Rhea 28457, 28455; MetaNetX MNXR99657.
- D-Fructuronate [extracellular space] ⇌ D-Fructuronate [periplasm]. D-fructuronate transport via diffusion (extracellular), encoded by phoE [ECO111_0303] or ompF [ECO111_0997] or ompN [ECO111_1769] or ompC [ECO111_2952]. MetaNetX MNXR99659.
- Sn-Glycero-3-phosphocholine [extracellular space] ⇌ Sn-Glycero-3-phosphocholine [periplasm]. Glycero-3-phosphocholine transport via diffusion (extracellular to periplasm), encoded by phoE [ECO111_0303] or ompF [ECO111_0997] or ompN [ECO111_1769] or ompC [ECO111_2952]. Rhea 32912, 32911; MetaNetX MNXR99874.
- D-Fructose [extracellular space] ⇌ D-Fructose [periplasm]. D-fructose transport via diffusion (extracellular to periplasm), encoded by phoE [ECO111_0303] or ompF [ECO111_0997] or ompN [ECO111_1769] or ompC [ECO111_2952]. MetaNetX MNXR99663.
- L-Fucose [extracellular space] ⇌ L-Fucose [periplasm]. L-fucose transport via diffusion (extracellular to periplasm), encoded by phoE [ECO111_0303] or ompF [ECO111_0997] or ompN [ECO111_1769] or ompC [ECO111_2952]. MetaNetX MNXR99704.
- Sn-Glycero-3-phosphoethanolamine [extracellular space] ⇌ Sn-Glycero-3-phosphoethanolamine [periplasm]. Glycero-3-phosphoethanolamine transport via diffusion (extracellular to periplasm), encoded by ompF [ECO111_0997] or ompN [ECO111_1769] or ompC [ECO111_2952] or phoE [ECO111_0303]. MetaNetX MNXR99884.
- Glycerophosphoglycerol [extracellular space] ⇌ Glycerophosphoglycerol [periplasm]. Glycerophoglycerol transport via diffusion (extracellular to periplasm), encoded by phoE [ECO111_0303] or ompF [ECO111_0997] or ompN [ECO111_1769] or ompC [ECO111_2952]. MetaNetX MNXR99886.
- Sn-Glycero-3-phospho-1-inositol [extracellular space] ⇌ Sn-Glycero-3-phospho-1-inositol [periplasm]. Glycero-3-phospho-1-inositol transport via diffusion (extracellular to periplasm), encoded by phoE [ECO111_0303] or ompF [ECO111_0997] or ompN [ECO111_1769] or ompC [ECO111_2952]. Rhea 32918, 32917; MetaNetX MNXR99888.
- Fumarate [extracellular space] ⇌ Fumarate [periplasm]. Fumarate transport via diffusion (extracellular to periplasm), encoded by phoE [ECO111_0303] or ompF [ECO111_0997] or ompN [ECO111_1769] or ompC [ECO111_2952]. MetaNetX MNXR99715.
- Fusidic acid [extracellular space] ⇌ Fusidic acid [periplasm]. Fusidic acid transport via diffusion (extracellular to periplasm), encoded by ompN [ECO111_1769] or ompC [ECO111_2952] or ompF [ECO111_0997] or phoE [ECO111_0303]. Rhea 35106, 35105; MetaNetX MNXR99717.
- Glycerophosphoserine [extracellular space] ⇌ Glycerophosphoserine [periplasm]. Glycerophosphserine transport via diffusion (extracellular to periplasm), encoded by phoE [ECO111_0303] or ompF [ECO111_0997] or ompN [ECO111_1769] or ompC [ECO111_2952]. MetaNetX MNXR99893.
- D-Glucose 1-phosphate [extracellular space] ⇌ D-Glucose 1-phosphate [periplasm]. D-glucose 1-phosphate transport via diffusion, encoded by phoE [ECO111_0303] or ompF [ECO111_0997] or ompN [ECO111_1769] or ompC [ECO111_2952]. MetaNetX MNXR99849.
- D-Glucose 6-phosphate [extracellular space] ⇌ D-Glucose 6-phosphate [periplasm]. Glucose 6-phosphate transport via diffusion (extracellular to periplasm), encoded by phoE [ECO111_0303] or ompF [ECO111_0997] or ompN [ECO111_1769] or ompC [ECO111_2952]. MetaNetX MNXR99915.
- Alpha-D-Galactose 1-phosphate [extracellular space] ⇌ Alpha-D-Galactose 1-phosphate [periplasm]. D-galactose 1-phosphate transport via diffusion (extracellular to periplasm), encoded by phoE [ECO111_0303] or ompF [ECO111_0997] or ompN [ECO111_1769] or ompC [ECO111_2952]. MetaNetX MNXR99923.
- Beta D-Galactose [extracellular space] ⇌ Beta D-Galactose [periplasm]. Beta D-galactose transport via diffusion (extracellular to periplasm), encoded by phoE [ECO111_0303] or ompF [ECO111_0997] or ompN [ECO111_1769] or ompC [ECO111_2952]. MetaNetX MNXR99953.
- L-Galactonate [extracellular space] ⇌ L-Galactonate [periplasm]. L-galactonate transport via diffusion (extracellular to periplasm), encoded by ompC [ECO111_2952] or ompN [ECO111_1769] or ompF [ECO111_0997] or phoE [ECO111_0303]. MetaNetX MNXR99959.
- D-Galactonate [extracellular space] ⇌ D-Galactonate [periplasm]. D-galactonate transport via diffusion (extracellular to periplasm), encoded by phoE [ECO111_0303] or ompF [ECO111_0997] or ompN [ECO111_1769] or ompC [ECO111_2952]. MetaNetX MNXR99961.
- D-Glucosamine 6-phosphate [extracellular space] ⇌ D-Glucosamine 6-phosphate [periplasm]. D-glucosamine 6-phosphate transport via diffusion (extracellular to periplasm), encoded by phoE [ECO111_0303] or ompF [ECO111_0997] or ompN [ECO111_1769] or ompC [ECO111_2952]. MetaNetX MNXR100031.
- D-Glucosamine [extracellular space] ⇌ D-Glucosamine [periplasm]. D-glucosamine transport via diffusion (extracellular to periplasm), encoded by phoE [ECO111_0303] or ompF [ECO111_0997] or ompN [ECO111_1769] or ompC [ECO111_2952]. MetaNetX MNXR100035.
- Gamma-butyrobetaine [extracellular space] ⇌ Gamma-butyrobetaine [periplasm]. Gamma-butyrobetaine transport via diffusion (extracellular to periplasm), encoded by phoE [ECO111_0303] or ompF [ECO111_0997] or ompN [ECO111_1769] or ompC [ECO111_2952]. Rhea 32838, 32837; MetaNetX MNXR100053.
- D-Galactarate [extracellular space] ⇌ D-Galactarate [periplasm]. D-galactarte transport via diffusion (extracellular to periplasm), encoded by phoE [ECO111_0303] or ompF [ECO111_0997] or ompN [ECO111_1769] or ompC [ECO111_2952]. Rhea 28478, 28480; MetaNetX MNXR99963.
- Galactitol [extracellular space] ⇌ Galactitol [periplasm]. Galactitol transport via diffusion (extracellular to periplasm), encoded by phoE [ECO111_0303] or ompF [ECO111_0997] or ompN [ECO111_1769] or ompC [ECO111_2952]. Rhea 33146, 33144; MetaNetX MNXR100019.
- GDP [extracellular space] ⇌ GDP [periplasm]. GDP transport via diffusion (extracellular to periplasm), encoded by ompN [ECO111_1769] or ompC [ECO111_2952] or ompF [ECO111_0997] or phoE [ECO111_0303]. MetaNetX MNXR100096.
- D-Galacturonate [extracellular space] ⇌ D-Galacturonate [periplasm]. D-galacturonate transport via diffusion (extracellular to periplasm), encoded by phoE [ECO111_0303] or ompF [ECO111_0997] or ompN [ECO111_1769] or ompC [ECO111_2952]. MetaNetX MNXR100021.
- D-Galactose [extracellular space] ⇌ D-Galactose [periplasm]. D-galactose transport via diffusion (extracellular to periplasm), encoded by phoE [ECO111_0303] or ompF [ECO111_0997] or ompN [ECO111_1769] or ompC [ECO111_2952]. Rhea 34918, 34917; MetaNetX MNXR100025.
- GMP [extracellular space] ⇌ GMP [periplasm]. GMP transport via diffusion (extracellular to periplasm), encoded by ompN [ECO111_1769] or ompC [ECO111_2952] or phoE [ECO111_0303] or ompF [ECO111_0997]. MetaNetX MNXR100386.
- D-Gluconate [extracellular space] ⇌ D-Gluconate [periplasm]. D-gluconate transport via diffusion (extracellular to periplasm), encoded by phoE [ECO111_0303] or ompF [ECO111_0997] or ompN [ECO111_1769] or ompC [ECO111_2952]. MetaNetX MNXR100210.
- D-Glucarate [extracellular space] ⇌ D-Glucarate [periplasm]. D-glucarate transport via diffusion (extracellular to periplasm), encoded by phoE [ECO111_0303] or ompF [ECO111_0997] or ompN [ECO111_1769] or ompC [ECO111_2952]. Rhea 28477, 28476; MetaNetX MNXR100222.
- D-Glucuronate 1-phosphate [extracellular space] ⇌ D-Glucuronate 1-phosphate [periplasm]. D-glucuronate 1-phosphate transport via diffusion (extracellular to periplasm), encoded by phoE [ECO111_0303] or ompF [ECO111_0997] or ompN [ECO111_1769] or ompC [ECO111_2952]. MetaNetX MNXR100231.
- D-Glucuronate [extracellular space] ⇌ D-Glucuronate [periplasm]. D-glucuronat transport via diffusion (extracellular to periplasm), encoded by phoE [ECO111_0303] or ompF [ECO111_0997] or ompN [ECO111_1769] or ompC [ECO111_2952]. MetaNetX MNXR100235.
- D-Glucose [extracellular space] ⇌ D-Glucose [periplasm]. Glucose transport via diffusion (extracellular to periplasm), encoded by phoE [ECO111_0303] or ompF [ECO111_0997] or ompN [ECO111_1769] or ompC [ECO111_2952]. MetaNetX MNXR100188.
- Guanosine [extracellular space] ⇌ Guanosine [periplasm]. Guanosine transport via diffusion (extracellular to periplasm), encoded by phoE [ECO111_0303] or ompF [ECO111_0997] or ompN [ECO111_1769] or ompC [ECO111_2952]. MetaNetX MNXR100433.
- Oxidized glutathione [extracellular space] ⇌ Oxidized glutathione [periplasm]. Glutathione (ox) transport via diffusion (extracellular to periplasm), encoded by phoE [ECO111_0303] or ompF [ECO111_0997] or ompN [ECO111_1769] or ompC [ECO111_2952]. MetaNetX MNXR100443.
- L-Glutamine [extracellular space] ⇌ L-Glutamine [periplasm]. L-glutamine transport via diffusion (extracellular to periplasm), encoded by phoE [ECO111_0303] or ompF [ECO111_0997] or ompN [ECO111_1769] or ompC [ECO111_2952]. MetaNetX MNXR100259.
- Reduced glutathione [extracellular space] ⇌ Reduced glutathione [periplasm]. Glutathione transport via diffusion (extracellular to periplasm), encoded by phoE [ECO111_0303] or ompF [ECO111_0997] or ompN [ECO111_1769] or ompC [ECO111_2952]. MetaNetX MNXR100449.
- GTP [extracellular space] ⇌ GTP [periplasm]. GTP transport via diffusion (extracellular to periplasm), encoded by phoE [ECO111_0303] or ompF [ECO111_0997] or ompN [ECO111_1769] or ompC [ECO111_2952]. MetaNetX MNXR100462.
- 3-hydroxycinnamic acid [extracellular space] ⇌ 3-hydroxycinnamic acid [periplasm]. 3-hydroxycinnamic acid transport via diffusion (extracellular to periplasm), encoded by phoE [ECO111_0303] or ompF [ECO111_0997] or ompN [ECO111_1769] or ompC [ECO111_2952]. MetaNetX MNXR100571.